A human disease entry

## Genes
  TSHB (thyroid stimulating hormone subunit beta)

## Pathways
  Thyroid hormone synthesis (hsa04918)

Name of this disease: Isolated TSH deficiency
KEGG disease H01699
Category: Endocrine and metabolic disease

Isolated TSH deficiency is a rare autosomal recessive disease, that cause congenital hypothyroidism. Patients were found to have homozygous splice site mutation in the TSH beta subunit gene. They show symptoms of severe mental and growth retardation that can be prevented by early administration of exogenous thyroid hormone. Levothyroxine replacement therapy is the treatment of choice. Concomitant corticotropin deficiency should be excluded prior to starting therapy in order to avoid an adrenal crisis.

## Parent group
  Hypopituitarism

## Classification
  Human diseases in ICD-11 classification > 05 Endocrine, nutritional or metabolic diseases > Endocrine diseases > Disorders of the pituitary hormone system > 5A61  Hypofunction or certain other specified disorders of pituitary gland

## Comment
  See also H00250 Congenital nongoitrous hypothyroidism (CHNG).

## Cross-references
  ICD-11: 5A61.4
  MeSH: C000603735
  OMIM: 275100

## References
  Borck G et al. Four new cases of congenital secondary hypothyroidism due to a splice site mutation in the thyrotropin-beta gene: phenotypic variability and founder effect. J Clin Endocrinol Metab 89:4136-41 (2004) doi:10.1210/jc.2004-0494
  Dacou-Voutetakis C et al. Familial hypothyroidism caused by a nonsense mutation in the thyroid-stimulating hormone beta-subunit gene. Am J Hum Genet 46:988-93 (1990) PMID:1971148
  Ascoli P and Cavagnini F. Hypopituitarism. Pituitary 9:335-42 (2006) PMID:17077946 [drug, marker]
